Organism: Shewanella denitrificans (strain OS217 / ATCC BAA-1090 / DSM 15013)

Sub-pathway: L-isoleucine from 2-oxobutanoate
Step 3 of 4: Dihydroxy-acid dehydratase, gene ilvD (Sden_3412), UniProt Q12IN9, EC 4.2.1.9
  (2R)-2,3-dihydroxy-3-methylbutanoate => 3-methyl-2-oxobutanoate + H2O [RHEA:24809]
  (2R,3R)-2,3-dihydroxy-3-methylpentanoate => (S)-3-methyl-2-oxopentanoate + H2O [RHEA:27694]
  Cofactors: [2Fe-2S] cluster, Mg(2+)
  Evidence for the pathway: by sequence model

Pathway: L-isoleucine biosynthesis (amino-acid biosynthesis) in Shewanella denitrificans (strain OS217 / ATCC BAA-1090 / DSM 15013).
